Pathway figure: Alternative splicing rewires Hippo signaling during chronic liver injury and HCC
Paper: Alternative Splicing in Hepatocellular Carcinoma. Seung Eun Lee, et al. Cell Mol Gastroenterol Hepatol. 2020;10(4):699-712. PMC7490524, Figure 1
Automatic matches of the figure's words to Homo sapiens gene names (unchecked): NF2, ESRP2, SOX2, MBNL3

Caption: Alternative splicing rewires Hippo signaling during chronic liver injury and HCC. (A) The splicing regulator ESRP2 is important for the maintenance of a differentiated adult hepatocyte population via activation of the Hippo pathway. When Hippo signaling is active (On), the transcriptional co-regulators YAP and TAZ, which promote cell proliferation, are degraded (Off). This pathway is modulated during liver injury and recovery via the dynamic regulation of ESRP2 expression. Proinflammatory cytokines, such as tumor necrosis factor α and interleukin 1α, promote down-regulation of Esrp2 in human hepatocytes. The absence or down-regulation of Esrp2 leads to altered splicing and hypoactivation of Hippo kinases. This promotes the expression of YAP/TAZ target genes, resulting in hepatocyte hyperproliferation and hepatomegaly. (B) The gene NF2, which encodes the protein merlin, is a direct target of ESRP2, which is implicated in HCC via a mechanism involving the production of a tumor-promoting protein variant (Δ2-4Merlin). The Δ2-4Merlin variant up-regulates the expression of stem cell transcription factors (stemness genes) such as SOX2. Expression of SOX2 and other stemness genes induces MBNL3, a splicing factor that is expressed in fetal liver and HCC. A major target of MBNL3 is PXN-AS1, a long noncoding RNA that regulates expression of the protein paxillin. Alternative splicing of PXN-AS1 promotes the production of the long variant PXN-AS1-L, which stabilizes PXN mRNA, leading to increased paxillin expression. Paxillin regulates cell adhesion and migration and promotes HCC metastasis.
